Organism: Xylella fastidiosa (strain Temecula1 / ATCC 700964)

Member: S-adenosylmethionine:tRNA ribosyltransferase-isomerase, gene queA (PD_0562), UniProt Q87DW7, EC 2.4.99.17
  7-aminomethyl-7-carbaguanosine(34) in tRNA + S-adenosyl-L-methionine = epoxyqueuosine(34) in tRNA + adenine + L-methionine + 2 H(+) [RHEA:32155]
  Location: Cytoplasm
  Evidence for the pathway: by sequence model
Member: NADPH-dependent 7-cyano-7-deazaguanine reductase, gene queF (PD_1401), UniProt Q87BP7, EC 1.7.1.13
  7-aminomethyl-7-carbaguanine + 2 NADP(+) = 7-cyano-7-carbaguanine + 2 NADPH + 3 H(+) [RHEA:13409]
  Location: Cytoplasm
  Evidence for the pathway: by sequence model
Member: Queuine tRNA-ribosyltransferase, gene tgt (PD_0180), UniProt Q87EW6, EC 2.4.2.29
  7-aminomethyl-7-carbaguanine + guanosine(34) in tRNA = 7-aminomethyl-7-carbaguanosine(34) in tRNA + guanine [RHEA:24104]
  Cofactors: Zn(2+)
  Function: Catalyzes the base-exchange of a guanine (G) residue with the queuine precursor 7-aminomethyl-7-deazaguanine (PreQ1) at position 34 (anticodon wobble position) in tRNAs with GU(N) anticodons (tRNA-Asp, -Asn, -His and -Tyr). Catalysis occurs through a double-displacement mechanism. The nucleophile active site attacks the C1' of nucleotide 34 to detach the guanine base from the RNA, forming a covalent enzyme-RNA intermediate. The proton acceptor active site deprotonates the incoming PreQ1, allowing a nucleophilic attack on the C1' of the ribose to form the product. After dissociation, two additional enzymatic reactions on the tRNA convert PreQ1 to queuine (Q), resulting in the hypermodified nucleoside queuosine (7-(((4,5-cis-dihydroxy-2-cyclopenten-1-yl)amino)methyl)-7-deazaguanosine).
  Evidence for the pathway: by sequence model

Pathway: tRNA-queuosine biosynthesis (trna modification) in Xylella fastidiosa (strain Temecula1 / ATCC 700964).
